MNXR136642: trehalose-monomycolate-synthesis

Reaction: M_PPM_methoxy_mycolate__1_cyclopropanated_ring (MNXM12167) + alpha,alpha-trehalose 6-phosphate (MNXM448) = M_trehalose_methoxy_mycolate_phosphate_1_cyclopropanated_ring (MNXM12177) + M_Polyprenyl_mannose (MNXM3301)
Not balanced or not checked.
Compounds:
- M_PPM_methoxy_mycolate__1_cyclopropanated_ring (MNXM12167; seedM:cpd16249)
- alpha,alpha-trehalose 6-phosphate (MNXM448; chebi:58429), C12H21O14P, charge -2, SMILES O=P([O-])([O-])OC[C@H]1O[C@H](O[C@H]2O[C@H](CO)[C@@H](O)[C@H](O)[C@H]2O)[C@H](O)[C@@H](O)[C@@H]1O
- M_trehalose_methoxy_mycolate_phosphate_1_cyclopropanated_ring (MNXM12177; seedM:cpd16273)
- M_Polyprenyl_mannose (MNXM3301; seedM:cpd16246)

The same reaction in each source database:
- ModelSEED rxn11366 (trehalose-monomycolate-synthesis; TMMS3; trehalose_monomycolate_synthesis): Trehalose 6-phosphate + M_PPM_methoxy_mycolate__1_cyclopropanated_ring = M_Polyprenyl_mannose + M_trehalose_methoxy_mycolate_phosphate_1_cyclopropanated_ring
